Modulation of HIV pathogenesis and T-cell signaling by HIV-1 Nef
Modulation of HIV pathogenesis and T-cell signaling by HIV-1 Nef. Shailendra K Saxena, et al. Future Virol. ;7(6):609-620. PMC3404840, F2

(A) TCRs and Lck molecules in resting T cells constantly traffic through early endosomes during normal physiological conditions. At the time of activation of T cells by antigen, TCR and Lck molecules are trafficked to the immunological synapse through polarized reprocessing. (B) When the cells are infected with HIV-1, Nef mediates alteration of intracellular trafficking of Lck and TCR–CD3. TCRs accumulate in recycling endosomes and their expression is slightly increased at the cell surface due to the slowing down of trafficking at both the recycling and endocytic steps. Nef stimulates the intracellular accumulation of Lck, inhibiting the process of Lck translocation from recycling endosomes to the immunological synapse to prolong signal transduction. HIV-1 particles represent all stages of the viral replicative cycle.TCR: T-cell receptor.

Automatic matches of the figure's words to Homo sapiens gene names (unchecked): LCK, APC, CD40
